massetolide A biosynthetic gene cluster from Pseudomonas fluorescens SS101 (MIBiG BGC0000389)

Organism: Pseudomonas fluorescens SS101 (NCBI taxon 1038924)
Biosynthetic class: NRPS, Type I (thioesterases abh06369)
Locus: EU199081.2, positions 11695-35942. Evidence linking the locus to the compound: Knock-out studies; Enzymatic assays; Heterologous expression; Gene expression correlated with compound production
Annotation: completeness complete, quality questionable, entry retired (Entry is spread over multiple contigs).

Compounds
massetolide A: C55H97N9O16, 1139.7053 Da; SMILES CCCCCCC[C@@H](O)CC(=O)NC(CC(C)C)C(=O)NC(CCC(O)=O)C(=O)NC1C(C)OC(=O)C(NC(=O)C(CO)NC(=O)C(CC(C)C)NC(=O)C(CO)NC(=O)C(CC(C)C)NC(=O)C(NC1=O)C(C)CC)C(C)CC; bioactivity: antibacterial, antifungal, surfactant; database ids npatlas:NPA01118, chembl:CHEMBL500573

Genes, in cluster order
massB (ABH06368.2; 4307 aa, + strand): MassB. predicted role: biosynthetic; domain order Condensation_Dual - AMP-binding - PCP - Condensation_Dual - AMP-binding - PCP - Condensation_Dual - AMP-binding - PCP - Condensation_Dual - AMP-binding - PCP
massC (ABH06369.2; 3775 aa, + strand): MassC. predicted role: biosynthetic; domain order Condensation_Dual - AMP-binding - PCP - Condensation_LCL - AMP-binding - PCP - Condensation_Dual - AMP-binding - PCP - Thioesterase - Thioesterase
massB (ABH06368). role: scaffold biosynthesis (shown by knock-out; activity assay)
massC (ABH06369). role: scaffold biosynthesis (shown by knock-out; activity assay)

Assembly line
Module A1 on ABH06367.2 (NRPS type1): condensation (LCL) - adenylation selecting leucine [Structure-based inference]
Module A2 on ABH06367.2 (NRPS type1): condensation (Dual) - adenylation selecting glutamic acid [Structure-based inference]
Module B1 on massB (NRPS type1): condensation (Dual) - adenylation selecting threonine [Structure-based inference]
Module B2 on massB (NRPS type1): condensation (Dual) - adenylation selecting isoleucine [Structure-based inference]
Module B3 on massB (NRPS type1): condensation (Dual) - adenylation selecting leucine [Structure-based inference]
Module B4 on massB (NRPS type1): condensation (Dual) - adenylation selecting serine [Structure-based inference]
Module B5 on massC (NRPS type1): condensation (Dual) - adenylation selecting leucine [Structure-based inference]
Module B6 on massC (NRPS type1): condensation (Dual) - adenylation selecting serine [Structure-based inference]
Module B7 on massC (NRPS type1): condensation (Dual) - adenylation selecting isoleucine [Structure-based inference]

References: PMID 17993540, PMID 17241198, PMID 22792073, PMID 19447950, PMID 14660362